MNXR110105: reaction in the MetaNetX namespace

Reaction: CMP + G04135 = CMP-N-acetylneuraminate + G04461
Not balanced or not checked.
Compounds:
- CMP (MNXM1103302; chebi:60377), C9H12N3O8P, charge -2, SMILES NC1=NC(=O)N([C@@H]2O[C@H](COP(=O)([O-])[O-])[C@@H](O)[C@H]2O)C=C1
- G04135 (MNXM13339; keggG:G04135)
- CMP-N-acetylneuraminate (MNXM728327; keggG:G10616)
- G04461 (MNXM9278; keggG:G04461)
EC numbers: 2.4.99.-

The same reaction in each source database:
- KEGG R06274: CMP-N-acetylneuraminate + G04461 <=> CMP + G04135
